Candidate Homo sapiens genes, from OCR of the figure and alias matching: RARA, INA, TH

Caption: The metabolic pathway that was constructed based on potential candidates within QTL regions of SOC and SPC. Red letters indicate orthologues underlying the SOC-QTL regions, blue letters indicate orthologues underlying the SPC-QTL regions, and green letters indicate that these orthologues could be identified in the genomic regions of both SOC- and SPC-QTLs. The broken arrows indicate that there are many steps between the two compounds.
Paper: Genetic dissection of seed oil and protein content and identification of networks associated with oil content in Brassica napus. Hongbo Chao, et al. Sci Rep. 2017;7:46295. PMC5385559, Figure 5
Pathway figure: Genetic dissection of seed oil and protein content and identification of networks associated with oil content in Brassica napus
